Curated chemical-gene interactions, Comparative Toxicogenomics Database
Organism: Sus scrofa

The compound results in increased expression of mRNA:
- ACACA, FASN, MLXIP, NR1H3, SREBF1 (PMID 25827716)

The compound results in increased expression of protein:
- NOS2, PTGS2 (PMID 16949779)

The compound results in decreased expression of mRNA:
- ATP6V1G1 (PMID 16313995)

Interactions in context:
- MLXIP protein affects the reaction [the compound results in increased expression of ACACA mRNA] (PMID 25827716)
- MLXIP protein affects the reaction [the compound results in increased expression of FASN mRNA] (PMID 25827716)
- GH1 protein inhibits the reaction [Lipopolysaccharides results in decreased abundance of the compound] (PMID 9185964)
- INS protein promotes the reaction [AZ 002 results in increased uptake of the compound] (PMID 8699633)
- INS protein results in increased transport of the compound (PMID 8048502)
- oxophenylarsine inhibits the reaction [INS protein results in increased transport of the compound] (PMID 8048502)
- Sirolimus inhibits the reaction [the compound results in increased secretion of INS protein] (PMID 20622751)
- the compound promotes the reaction [T0901317 results in increased expression of MLXIP mRNA] (PMID 25827716)
- MLXIP protein affects the reaction [the compound results in increased expression of SREBF1 mRNA] (PMID 25827716)
- Kangen-karyu inhibits the reaction [the compound results in increased expression of NOS2 protein] (PMID 16949779)
- T0901317 promotes the reaction [the compound results in increased expression of NR1H3 mRNA] (PMID 25827716)
- Kangen-karyu inhibits the reaction [the compound results in increased expression of PTGS2 protein] (PMID 16949779)
- SLC2A1 protein results in increased transport of the compound (PMID 12081571)

Effects on cell and tissue processes:
- alanosine inhibits the reaction [[imeglimin co-treated with the compound] results in increased cell population proliferation], in Islets of Langerhans (PMID 40638403)
- [imeglimin co-treated with the compound] results in increased cell population proliferation, in Islets of Langerhans (PMID 40638403)
- [bisphenol A affects glucose metabolic process] which results in decreased abundance of the compound, in Serum (PMID 37999554)
- [bisphenol A affects glucose metabolic process] which results in increased abundance of the compound, in Endometrium, Cells, Cultured, Organoids (PMID 38848930)
- [bisphenol A affects glucose metabolic process] which results in increased secretion of the compound, in Endometrium, Cells, Cultured, Organoids, Extracellular Fluid (PMID 38848930)
- [[bisphenol A co-treated with Melatonin] affects glucose metabolic process] which results in increased abundance of the compound, in Endometrium, Cells, Cultured, Organoids (PMID 38848930)
- Cysteine inhibits the reaction [[bisphenol A affects glucose metabolic process] which results in decreased abundance of the compound], in Serum (PMID 37999554)
- [Melatonin affects glucose metabolic process] which results in decreased abundance of the compound, in Endometrium, Cells, Cultured, Organoids (PMID 38848930)
- [Melatonin affects glucose metabolic process] which results in decreased secretion of the compound, in Endometrium, Cells, Cultured, Organoids, Extracellular Fluid (PMID 38848930)
- [Resveratrol affects glucose metabolic process] which results in decreased secretion of the compound, in Endometrium, Cells, Cultured, Organoids, Extracellular Fluid (PMID 38848930)
- the compound results in increased lipid biosynthetic process, in Adipocytes, Cells, Cultured (PMID 25827716)
- MLXIP protein affects the reaction [the compound results in increased lipid biosynthetic process], in Adipocytes, Cells, Cultured (PMID 25827716)
- MLXIP protein affects the reaction [T0901317 promotes the reaction [the compound results in increased lipid biosynthetic process]], in Adipocytes, Cells, Cultured (PMID 25827716)
- T0901317 promotes the reaction [the compound results in increased lipid biosynthetic process], in Adipocytes, Cells, Cultured (PMID 25827716)
- [Bungarotoxins affects metabolic process] which results in increased abundance of the compound, in Serum (PMID 34343594)
- the compound results in increased positive regulation of cell death, in LLC-PK1 Cells (PMID 16949779)
- Kangen-karyu inhibits the reaction [the compound results in increased positive regulation of cell death], in LLC-PK1 Cells (PMID 16949779)
- the compound results in increased positive regulation of NIK/NF-kappaB signaling, in LLC-PK1 Cells (PMID 16949779)
- Kangen-karyu inhibits the reaction [the compound results in increased positive regulation of NIK/NF-kappaB signaling], in LLC-PK1 Cells (PMID 16949779)
- the compound results in increased positive regulation of nitric oxide biosynthetic process, in LLC-PK1 Cells (PMID 16949779)
- Kangen-karyu inhibits the reaction [the compound results in increased positive regulation of nitric oxide biosynthetic process], in LLC-PK1 Cells (PMID 16949779)
- the compound results in increased positive regulation of superoxide anion generation, in LLC-PK1 Cells (PMID 16949779)
- Kangen-karyu inhibits the reaction [the compound results in increased positive regulation of superoxide anion generation], in LLC-PK1 Cells (PMID 16949779)
- [deoxynivalenol affects regulation of glucose metabolic process] which results in decreased abundance of the compound, in Intestinal Mucosa, Cell Line (PMID 35307453)

Compound: Glucose (MeSH D005947)
